sintGEM: Reactions with no subsystem (part 12 of 12)
Organism: Sungouiella intermedia
1939 reactions and 441 genes.

- H+ [extracellular] + 3-oxalomalate(3-) [extracellular] ⇌ H+ [cytoplasm] + 3-oxalomalate(3-) [cytoplasm]. 3-Oxalomalate transport via proton symport, no gene assigned. NOTES: added after the Biolog update (PR #149); seed:rxn12545;3-oxalomalate(3-)_C Source
- H+ [extracellular] + Gly-Gln [extracellular] ⇌ H+ [cytoplasm] + Gly-Gln [cytoplasm]. Gly-Gln transport via proton symport, encoded by YKR093W [Seq_1096] or YKR093W [Seq_1267] or YJR152W [Seq_1784] or YKR093W [Seq_2862] or YKR093W [Seq_3578] or YJR152W [Seq_5359]. NOTES: added after the Biolog update (PR #149); seed:rxn12555;Gly-Gln_N Source
- H+ [cytoplasm] + Gly-Gln [cytoplasm] ⇌ H+ [vacuole] + Gly-Gln [vacuole]. Gly-Gln transport via proton symport, no gene assigned. NOTES: added after the Biolog update (PR #149); seed:rxn12555;Gly-Gln_N Source
- H2O + Gly-Gln → L-glutamine + L-glycine in the vacuole. Cytosol non-specific dipeptidase (EC 3.4.13.18), no gene assigned. NOTES: added after the Biolog update (PR #149); rhea:37315;Gly-Gln_N Source
- H+ [extracellular] + N(alpha)-acetyl-L-methionine [extracellular] ⇌ H+ [cytoplasm] + N(alpha)-acetyl-L-methionine [cytoplasm]. N-Acetylmethionine transport via proton symport, no gene assigned. NOTES: added after the Biolog update (PR #149); seed:rxn12570;N(alpha)-acetyl-L-methionine_S Source
- H+ [extracellular] + O(4)-phospho-L-tyrosine [extracellular] ⇌ H+ [cytoplasm] + O(4)-phospho-L-tyrosine [cytoplasm]. Phosphotyrosine transport via proton symport, no gene assigned. NOTES: added after the Biolog update (PR #149); seed:rxn12580;O(4)-phospho-L-tyrosine_P Source
- H2O + O(4)-phospho-L-tyrosine → L-tyrosine + phosphate in the cytoplasm. acid phosphatase / phosphotransferase, no gene assigned. NOTES: added after the Biolog update (PR #149); rhea:30863;O(4)-phospho-L-tyrosine_P Source
- H+ [extracellular] + Ala-His [extracellular] ⇌ H+ [cytoplasm] + Ala-His [cytoplasm]. Ala-His transport via proton symport, encoded by YKR093W [Seq_1096] or YKR093W [Seq_1267] or YJR152W [Seq_1784] or YKR093W [Seq_2862] or YKR093W [Seq_3578] or YJR152W [Seq_5359]. NOTES: added after the Biolog update (PR #149); seed:rxn12594;Ala-His_N Source
- H+ [cytoplasm] + Ala-His [cytoplasm] ⇌ H+ [vacuole] + Ala-His [vacuole]. Ala-His transport via proton symport, no gene assigned. NOTES: added after the Biolog update (PR #149); seed:rxn12594;Ala-His_N Source
- H2O + Ala-His → L-histidine + L-alanine in the vacuole. Cytosol non-specific dipeptidase (EC 3.4.13.18), no gene assigned. NOTES: added after the Biolog update (PR #149); rhea:37283;Ala-His_N Source
- thymidine 3'-monophosphate [extracellular] ⇌ thymidine 3'-monophosphate [cytoplasm]. thymidine 3-monophosphate transport, no gene assigned. NOTES: added after the Biolog update (PR #149); thymidine 3'-monophosphate_P Source
- H2O + thymidine 3'-monophosphate → phosphate + thymidine in the cytoplasm. deoxynucleotide 3'-phosphatase (EC 3.1.3.34), no gene assigned. NOTES: added after the Biolog update (PR #149); rhea:37247;thymidine 3'-monophosphate_P Source
- thymidine 5'-monophosphate [extracellular] ⇌ thymidine 5'-monophosphate [cytoplasm]. thymidine 5-monophosphate transport, no gene assigned. NOTES: added after the Biolog update (PR #149); thymidine 5'-monophosphate_P Source
- H2O + thymidine 5'-monophosphate → phosphate + thymidine in the cytoplasm. nucleotide-specific phosphatase (thymidine 5'-monophosphate), no gene assigned. NOTES: added after the Biolog update (PR #149); thymidine 5'-monophosphate_P Source
- H+ [extracellular] + Gly-Glu [extracellular] ⇌ H+ [cytoplasm] + Gly-Glu [cytoplasm]. Gly-Glu transport via proton symport (extracellular to cytosol), encoded by YKR093W [Seq_1096] or YKR093W [Seq_1267] or YJR152W [Seq_1784] or YKR093W [Seq_2862] or YKR093W [Seq_3578] or YJR152W [Seq_5359]. NOTES: added after the Biolog update (PR #149); Gly-Glu_N Source
- H+ [cytoplasm] + Gly-Glu [cytoplasm] ⇌ H+ [vacuole] + Gly-Glu [vacuole]. Gly-Glu transport via proton symport (cytosol to vacuole), no gene assigned. NOTES: added after the Biolog update (PR #149); Gly-Glu_N Source
- H2O + Gly-Glu → L-glutamate + L-glycine in the vacuole. cytosol nonspecific dipeptidase (EC 3.4.13.18), no gene assigned. NOTES: added after the Biolog update (PR #149); rhea:36463;Gly-Glu_N Source
- 2',3'-cyclic GMP [extracellular] ⇌ 2',3'-cyclic GMP [cytoplasm]. 23cGMP transport via diffusion (extracellular to periplasm), no gene assigned. NOTES: added after the Biolog update (PR #149); seed:rxn07927;2',3'-cyclic GMP_P Source
- H2O + 2',3'-cyclic GMP → H+ + guanosine 2'-monophosphate in the cytoplasm. cyclic phosphodiesterase (EC 3.1.4.37), no gene assigned. NOTES: added after the Biolog update (PR #149); rhea:37211;guanosine 2'-monophosphate_P Source
- H+ [extracellular] + 2-phospho-D-glyceric acid [extracellular] ⇌ 2-phospho-D-glyceric acid [cytoplasm] + H+ [cytoplasm]. D-Glycerate 2-phosphate transport in/out via proton symport, no gene assigned. NOTES: added after the Biolog update (PR #149); seed:rxn05474;2-phospho-D-glyceric acid_P Source
- H+ [extracellular] + 3-phosphonato-D-glycerate(3-) [extracellular] ⇌ 3-phosphonato-D-glycerate(3-) [cytoplasm] + H+ [cytoplasm]. 3-Phospho-D-glycerate transport in/out via proton symport, no gene assigned. NOTES: added after the Biolog update (PR #149); seed:rxn05479;3-phosphonato-D-glycerate(3-)_P Source
- D-glucose 1-phosphate [extracellular] ⇌ D-glucose 1-phosphate [cytoplasm]. D-glucose 1-phosphate transport via diffusion, no gene assigned. NOTES: added after the Biolog update (PR #149); seed:rxn08545;D-glucose 1-phosphate_P Source
- carbamoyl phosphate [extracellular] ⇌ carbamoyl phosphate [cytoplasm]. carbamoyl phosphate nuclear transport via diffusion, no gene assigned. NOTES: added after the Biolog update (PR #149); seed:rxn09823;carbamoyl phosphate_P Source
- H+ [extracellular] + Met-Ala [extracellular] ⇌ H+ [cytoplasm] + Met-Ala [cytoplasm]. Met-Ala transport via proton symport (extracellular to cytosol), encoded by YKR093W [Seq_1096] or YKR093W [Seq_1267] or YJR152W [Seq_1784] or YKR093W [Seq_2862] or YKR093W [Seq_3578] or YJR152W [Seq_5359]. NOTES: added after the Biolog update (PR #149); Met-Ala_N Source
- H+ [cytoplasm] + Met-Ala [cytoplasm] ⇌ H+ [vacuole] + Met-Ala [vacuole]. Met-Ala transport via proton symport (cytosol to vacuole), no gene assigned. NOTES: added after the Biolog update (PR #149); Met-Ala_N Source
- H+ [extracellular] + 3-phospho-serine [extracellular] ⇌ 3-phospho-serine [cytoplasm] + H+ [cytoplasm]. O-Phospho-L-serine transport in via proton symport, no gene assigned. NOTES: added after the Biolog update (PR #149); seed:rxn05640;3-phospho-serine_P Source
- D-mannose 6-phosphate [extracellular] ⇌ D-mannose 6-phosphate [cytoplasm]. Mannose 6-phosphate transport via diffusion (extracellular to periplasm), no gene assigned. NOTES: added after the Biolog update (PR #149); seed:rxn08880;D-mannose 6-phosphate_P Source
- H+ [extracellular] + O-phosphoethanolamine [extracellular] ⇌ H+ [cytoplasm] + O-phosphoethanolamine [cytoplasm]. O-Phosphoryl-Ethanolamine transport in via proton symport, encoded by YDR093W [Seq_1981] or YDR093W [Seq_2881] or YDR093W [Seq_4900]. NOTES: added after the Biolog update (PR #149); seed:rxn05716;O-phosphoethanolamine_P Source
- H+ [cytoplasm] + O-phosphoethanolamine [cytoplasm] ⇌ H+ [endoplasmic reticulum] + O-phosphoethanolamine [endoplasmic reticulum]. O-phosphoethanolamine transport, no gene assigned. NOTES: added after Gapfilling (PR #185); MNXR135002
- H+ [extracellular] + 6-phospho-D-gluconate [extracellular] ⇌ 6-phospho-D-gluconate [cytoplasm] + H+ [cytoplasm]. 6-Phospho-D-gluconate transport in/out via proton symport, no gene assigned. NOTES: added after the Biolog update (PR #149); seed:rxn05482;6-phospho-D-gluconate_P Source
- 6-phospho-D-gluconate + ADP + H+ → ATP + D-gluconate in the cytoplasm. ATP:D-Gluconate 6-phosphotransferase (EC 2.7.1.12), encoded by YDR248C [Seq_4927]. NOTES: added after Gapfilling;
- ATP + D-gluconate → 6-phospho-D-gluconate + ADP + H+ in the cytoplasm. ATP:D-Gluconate 6-phosphotransferase (EC 2.7.1.12), encoded by YDR248C [Seq_4927]. NOTES: added after new annotation (PR #142)
- 6-phospho-D-gluconate → phosphate + D-gluconate in the cytoplasm. 6-phosphogluconate phosphatase (EC 3.1.3.-, 3.1.3.2, 3.1.3.29), no gene assigned. NOTES: metabolites observed in metabolomics data (PR #156)
- H+ [cytoplasm] + D-gluconate [cytoplasm] ⇌ H+ [extracellular] + D-gluconate [extracellular]. D-gluconate transport via proton symport, reversible, no gene assigned. NOTES: added after Gapfilling;
- H+ [extracellular] + D-mannose 1-phosphate [extracellular] ⇌ D-mannose 1-phosphate [cytoplasm] + H+ [cytoplasm]. MAN1P transport in/out via proton symport, no gene assigned. NOTES: added after the Biolog update (PR #149); seed:rxn05609;D-mannose 1-phosphate_P Source
- 2 H+ [extracellular] + diphosphate [extracellular] ⇌ diphosphate [cytoplasm] + 2 H+ [cytoplasm]. Pyrophosphate transport in via proton symport, no gene assigned. NOTES: added after the Biolog update (PR #149); seed:rxn11395;diphosphate_P Source
- choline phosphate [extracellular] ⇌ choline phosphate [cytoplasm]. Choline phosphate intracellular transport, no gene assigned. NOTES: added after the Biolog update (PR #149); bigg:CHOLPtg;choline phosphate_P Source
- H+ [extracellular] + AMP [extracellular] ⇌ AMP [cytoplasm] + H+ [cytoplasm]. AMP transport in/out via proton symport, no gene assigned. NOTES: added after the Biolog update (PR #149); seed:rxn05497;AMP_P Source
- 2',3'-cyclic AMP [extracellular] ⇌ 2',3'-cyclic AMP [cytoplasm]. 23cAMP transport via diffusion (extracellular to periplasm), no gene assigned. NOTES: added after the Biolog update (PR #149); seed:rxn07925;2',3'-cyclic AMP_P Source
- H+ [extracellular] + adenosine 2'-phosphate [extracellular] ⇌ adenosine 2'-phosphate [cytoplasm] + H+ [cytoplasm]. Adenosine- 2'-Monophosphate transport in via proton symport, no gene assigned. NOTES: added after the Biolog update (PR #149); seed:rxn05721;CMP_P Source
- adenosine 2'-phosphate + H2O → adenosine + phosphate in the cytoplasm. alkaline phosphatase (EC 3.1.3.-), no gene assigned. NOTES: added after the Biolog update (PR #149); rhea:37343;adenosine 2'-phosphate_P Source
- H+ [extracellular] + CMP [extracellular] ⇌ CMP [cytoplasm] + H+ [cytoplasm]. CMP transport in/out via proton symport, no gene assigned. NOTES: added after the Biolog update (PR #149); seed:rxn05525;CMP_P Source
- D-Glucosamine [extracellular] ⇌ D-Glucosamine [cytoplasm]. D-glucosamine transport via diffusion (extracellular to periplasm), no gene assigned. NOTES: added after the Biolog update (PR #149); seed:rxn08593;D-Glucosamine_C Source
- ATP + D-Glucosamine → ADP + alpha-D-glucosamine 6-phosphate + H+ in the cytoplasm. ATP:D-glucosamine 6-phosphotransferase (EC 2.7.1.1), encoded by YLR446W [Seq_1160]. NOTES: added after new annotation (PR #142)
- 2-deoxy-D-ribose [extracellular] ⇌ 2-deoxy-D-ribose [cytoplasm]. 2-deoxy-D-ribose transport, encoded by YHR096C [Seq_1183] or YHR096C [Seq_4936]. NOTES: added after the Biolog update (PR #149); 2-deoxy-D-ribose_C Source
- H+ [extracellular] + L-citrulline [extracellular] ⇌ H+ [cytoplasm] + L-citrulline [cytoplasm]. L-Citrulline transport in via proton symport, encoded by YDR508C [Seq_1249] or YDR508C [Seq_1764] or YDR508C [Seq_21] or YDR508C [Seq_3911] or YDR508C [Seq_4278] or YDR508C [Seq_4658] or CIC11T00000001530. NOTES: added after the Biolog update (PR #149); seed:rxn05674;L-citrulline_N Source
- glycerone [extracellular] ⇌ glycerone [cytoplasm]. Dihydroxyacetone transport via facilitated diffusion, no gene assigned. NOTES: added after the Biolog update (PR #149); seed:rxn05532;glycerone_C Source
- H+ [extracellular] + Ala-Leu [extracellular] ⇌ H+ [cytoplasm] + Ala-Leu [cytoplasm]. Ala-Leu transport via proton symport (extracellular to cytosol), encoded by YKR093W [Seq_1096] or YKR093W [Seq_1267] or YJR152W [Seq_1784] or YKR093W [Seq_2862] or YKR093W [Seq_3578] or YJR152W [Seq_5359]. NOTES: added after the Biolog update (PR #149); Ala-Leu_N Source
- H+ [cytoplasm] + Ala-Leu [cytoplasm] ⇌ H+ [vacuole] + Ala-Leu [vacuole]. Ala-Leu transport via proton symport (cytosol to vacuole), no gene assigned. NOTES: added after the Biolog update (PR #149); Ala-Leu_N Source
- H+ [extracellular] + Ala-Gly [extracellular] ⇌ H+ [cytoplasm] + Ala-Gly [cytoplasm]. L-alanylglycine transport via proton antiport, encoded by YKR093W [Seq_1096] or YKR093W [Seq_1267] or YJR152W [Seq_1784] or YKR093W [Seq_2862] or YKR093W [Seq_3578] or YJR152W [Seq_5359]. NOTES: added after the Biolog update (PR #149); seed:rxn12625;Ala-Gly_N Source
- H+ [cytoplasm] + Ala-Gly [cytoplasm] ⇌ H+ [vacuole] + Ala-Gly [vacuole]. L-alanylglycine transport via proton antiport, no gene assigned. NOTES: added after the Biolog update (PR #149); seed:rxn12625;Ala-Gly_N Source
- N-acetyl-L-glutamate [extracellular] ⇌ N-acetyl-L-glutamate [cytoplasm]. N-acetyl-L-glutamate transport, no gene assigned. NOTES: added after the Biolog update (PR #149); N-acetyl-L-glutamate_N Source
- N-acetyl-L-glutamate [cytoplasm] ⇌ N-acetyl-L-glutamate [mitochondrion]. N-acetyl-L-glutamate transport, no gene assigned. NOTES: added after the Biolog update (PR #149); N-acetyl-L-glutamate_N Source
- H+ [extracellular] + lipoamide [extracellular] ⇌ H+ [cytoplasm] + lipoamide [cytoplasm]. Lipoamide transport via proton symport, no gene assigned. NOTES: added after the Biolog update (PR #149); seed:rxn12577;lipoamide_S Source
- hydrogen sulfide + 2 oxygen → H+ + sulphate in the cytoplasm. Hydrogen sulfide oxidation, no gene assigned. NOTES: added after the Biolog update (PR #149); general sulfur metabolism_S Source
- 3-(4-hydroxyphenyl)pyruvate + oxygen → CO2 + homogentisate in the cytoplasm. 4-Hydroxyphenylpyruvate:oxygen oxidoreductase (hydroxylating,decarboxylating) (EC 1.13.11.27), encoded by Seq_1308. NOTES: added after the Biolog update (PR #149); rhea:16189;L-tyrosine_N Source
- acetoacetate [extracellular] ⇌ acetoacetate [cytoplasm]. Acetoacetate transport via diffusion, encoded by YNL065W [Seq_1891] or YNL065W [Seq_3768]. NOTES: added after the Biolog update (PR #149); rhea:29751;acetoacetate_C Source
- 3-methyl-2-oxobutanoate → 3-hydroxy-3-methyl-2-oxobutanoate in the cytoplasm. Dihydroxy-acid dehydratase, mitochondrial, no gene assigned. NOTES: metabolites observed in metabolomics data (PR #156)
- NADPH + 2-acetyllactic acid → H+ + NADP(+) + 3-hydroxy-3-methyl-2-oxobutanoate in the cytoplasm. Ketol-acid reductoisomerase, mitochondrial, no gene assigned. NOTES: metabolites observed in metabolomics data (PR #156)
- H+ [extracellular] + Ca(2+) [extracellular] ⇌ H+ [cytoplasm] + Ca(2+) [cytoplasm]. Ca(2+) transport, encoded by YOL122C [Seq_2523]. NOTES:added for BiomassUpdate (PR #174)
- H2O [vacuole] + Ca(2+) [cytoplasm] + ATP [vacuole] → H+ [vacuole] + phosphate [vacuole] + Ca(2+) [vacuole] + ADP [vacuole]. Calcium-transporting ATPase 2 (EC 3.6.3.8) (Vacuolar Ca(2+)-ATPase), encoded by YGL006W [Seq_2498]. NOTES: added after new annotation (PR #142)
- H2O [Golgi] + Ca(2+) [cytoplasm] + ATP [Golgi] → H+ [Golgi] + phosphate [Golgi] + Ca(2+) [Golgi] + ADP [Golgi]. Calcium-transporting ATPase 2 (EC 3.6.3.8) (Golgi Ca(2+)-ATPase), encoded by YGL167C [Seq_988]. NOTES: added after new annotation (PR #142)
- H+ [extracellular] + Cu2(+) [extracellular] ⇌ H+ [cytoplasm] + Cu2(+) [cytoplasm]. Cu2(+) transport, encoded by YOL122C [Seq_2523]. NOTES:added for BiomassUpdate (PR #174)
- ATP [cytoplasm] + H2O [cytoplasm] + Cu2(+) [cytoplasm] → ADP [cytoplasm] + H+ [cytoplasm] + phosphate [cytoplasm] + Cu2(+) [Golgi]. Copper-transporting ATPase (EC 3.6.3.54) (Cu(2+)-ATPase), encoded by YDR270W [Seq_652]. NOTES: added after new annotation (PR #142)
- H+ [extracellular] + Mn(2+) [extracellular] ⇌ H+ [cytoplasm] + Mn(2+) [cytoplasm]. Mn(2+) transport, encoded by YDR508C [Seq_1249] or YDR508C [Seq_1764] or YDR508C [Seq_21] or YDR508C [Seq_3911] or YDR508C [Seq_4278] or YDR508C [Seq_4658] or CIC11T00000001530. NOTES:added for BiomassUpdate (PR #174)
- ATP [cytoplasm] + H2O [cytoplasm] + Mn(2+) [cytoplasm] ⇌ ADP [cytoplasm] + H+ [cytoplasm] + phosphate [cytoplasm] + Mn(2+) [endoplasmic reticulum]. Manganese-transporting ATPase 1 (EC 3.6.3.-), encoded by YEL031W [Seq_2560] or YEL031W [Seq_4988]. NOTES: added after new annotation (PR #142)
- H+ [extracellular] + Zn(2+) [extracellular] ⇌ H+ [cytoplasm] + Zn(2+) [cytoplasm]. Zn(2+) transport, encoded by YLR130C [Seq_2644]. NOTES:added for BiomassUpdate (PR #174)
- H+ [extracellular] + Mg(2+) [extracellular] ⇌ H+ [cytoplasm] + Mg(2+) [cytoplasm]. Mg(2+) transport, encoded by YDR508C [Seq_1249] or YDR508C [Seq_1764] or YDR508C [Seq_21] or YOL130W [Seq_2448] or YDR508C [Seq_3911] or YDR508C [Seq_4278] or YOL130W [Seq_4495] or YDR508C [Seq_4658] or CIC11T00000001530. NOTES:added for BiomassUpdate (PR #174)
- Mg(2+) [cytoplasm] ⇌ Mg(2+) [mitochondrion]. Magnesium transporter MRS2, mitochondrial (RNA-splicing protein MRS2), encoded by YOR334W [Seq_3732] or YPL060W [Seq_2816]. NOTES: added after new annotation (PR #142)
- 3-(4-hydroxyphenyl)pyruvate [cytoplasm] + H+ [cytoplasm] ⇌ 3-(4-hydroxyphenyl)pyruvate [peroxisome] + H+ [peroxisome]. 3-(4-hydroxyphenyl)pyruvate transport, no gene assigned. NOTES: added after Gapfilling (PR #185); MNXR94845
- farnesyl diphosphate [cytoplasm] ⇌ farnesyl diphosphate [lipid particle]. farnesyl diphosphate transport, no gene assigned. NOTES: added after Gapfilling (PR #185); MNXR99646
- phosphate [cytoplasm] ⇌ phosphate [Golgi]. phosphate transport, no gene assigned. NOTES: added after Gapfilling (PR #185); MNXR102871
- UDP [cytoplasm] ⇌ UDP [Golgi]. UDP transport, no gene assigned. NOTES: added after Gapfilling (PR #185); MNXR105076
- UDP [cytoplasm] ⇌ UDP [nucleus]. UDP transport, no gene assigned. NOTES: added after Gapfilling (PR #185); MNXR105076
- (R)-acetoin [cytoplasm] + H+ [cytoplasm] ⇌ H+ [nucleus] + (R)-acetoin [nucleus]. (R)-acetoin transport, no gene assigned. NOTES: added after Gapfilling (PR #185); MNXR95426
- NAD [nucleus] + (R)-acetoin [nucleus] ⇌ H+ [cytoplasm] + diacetyl [nucleus] + NADH [nucleus]. Probable diacetyl reductase [(R)-acetoin forming] 2 (EC 1.1.1.303), encoded by YAL061W [Seq_2497]. NOTES: added after new annotation (PR #142)
- ATP [cytoplasm] + ADP [vacuole] ⇌ ADP [cytoplasm] + ATP [vacuole]. ATP transport (EC 2.7.4.6), no gene assigned. NOTES: added after Gapfilling (PR #185); MNXR96123
- hydrogen sulfide [cytoplasm] ⇌ hydrogen sulfide [mitochondrion]. hydrogen sulfide transport, no gene assigned. NOTES: added after Gapfilling (PR #185); MNXR100494
- ATP [cytoplasm] + ADP [endoplasmic reticulum membrane] ⇌ ADP [cytoplasm] + ATP [endoplasmic reticulum membrane]. ATP transport (EC 2.7.4.6), no gene assigned. NOTES: added after Gapfilling (PR #185); MNXR96123
- UDP-D-glucose [cytoplasm] ⇌ UDP-D-glucose [endoplasmic reticulum]. UDP-D-glucose transport, no gene assigned. NOTES: added after Gapfilling (PR #185); MNXR105071
- NAD + (S)-3-hydroxy-2-methylpropanoate → H+ + NADH + (S)-Methylmalonate semialdehyde in the cytoplasm. 3-Hydroxy-2-methylpropanoate:D+ oxidoreductase (EC 1.1.1.31, 1.1.1.35), encoded by Seq_1783.
- H2O + NAD + (S)-Methylmalonate semialdehyde ⇌ 2 H+ + NADH + Methylmalonate in the cytoplasm. (S)-Methylmalonate semialdehyde:NAD+ oxidoreductase (EC 1.2.1.3), encoded by YMR110C [Seq_5250]. NOTES: added after new annotation (PR #142)
- (3S)-hydroxybutanoyl-CoA ⇌ H2O + (2E)-2-methylpropenoyl-CoA in the cytoplasm. (S)-3-Hydroxyisobutyryl-CoA hydro-lyase (EC 4.2.1.17), encoded by YDR036C [Seq_3376].
- H2O + NAD + 4-hydroxy 3-methoxybenzaldehyde → 2 H+ + NADH + vanillate in the cytoplasm. vanillin:D oxidoreductase (EC 1.2.1.67), encoded by Seq_4258.
- H2O + oxygen + urate → hydrogen peroxide + 5-hydroxyisourate in the cytoplasm. urate:oxygen oxidoreductase (EC 1.7.3.3), encoded by Seq_53.
- H2O + 5-hydroxyisourate → H+ + 5-hydroxy-2-oxo-4-ureido-2,5-dihydro-1H-imidazole-5-carboxylate in the cytoplasm. 5-hydroxyisourate amidohydrolase (EC 3.5.2.17), encoded by Seq_2399.
- H2O + N,N'-diacetylchitobiose → 2 N-Acetyl-D-glucosamine in the cytoplasm. chitobiose N-acetylglucosaminohydrolase (EC 3.2.1.52), encoded by Seq_2508 or Seq_1063.
- H2O + agmatine → putrescine + urea in the cytoplasm. Agmatine amidinohydrolase (EC 3.5.3.11), encoded by Seq_3636 or Seq_4252 or Seq_5423.
- putrescine [cytoplasm] → putrescine [extracellular]. putrescine excretion, encoded by YKL174C [Seq_3680]. PMID 15668236. Closed in the default model.
- H+ [cytoplasm] + putrescine [extracellular] ⇌ H+ [extracellular] + putrescine [cytoplasm]. putrescine transport, encoded by YLL028W [Seq_1077] or YOR273C [Seq_3882] or YLL028W [Seq_932]. PMID 9920864.
- H+ [vacuole] + putrescine [cytoplasm] ⇌ H+ [cytoplasm] + putrescine [vacuole]. putrescine transport, encoded by YLL028W [Seq_1077] or YOR273C [Seq_3882] or YLL028W [Seq_932]. PMID 11171066.
- H2O + oxygen + tyramine → ammonium + hydrogen peroxide + (4-hydroxyphenyl)acetaldehyde in the cytoplasm. Tyramine:oxygen oxidoreductase(deaminating)(flavin-containing) (EC 1.4.3.21, 1.4.3.4, 1.4.9.2, 1.4.99.4), encoded by Seq_270 or Seq_226.
- H2O + oxygen + phenylethylamine → ammonium + hydrogen peroxide + phenylacetaldehyde in the cytoplasm. Phenethylamine:oxygen oxidoreductase (deaminating) (EC 1.4.3.21, 1.4.3.4, 1.4.3.6), encoded by Seq_270 or Seq_226.
- phenylacetaldehyde [cytoplasm] ⇌ phenylacetaldehyde [extracellular]. phenylacetaldehyde transport, no gene assigned.
- phenylacetaldehyde [cytoplasm] ⇌ phenylacetaldehyde [mitochondrion]. phenylacetaldehyde transport, no gene assigned.
- H2O + oxygen + dopamine → ammonium + hydrogen peroxide + 3,4-dihydroxyphenylacetaldehyde in the cytoplasm. "4-(2-Aminoethyl)-1,2-benzenediol:oxygen oxidoreductase(deaminating)(flavin-containing)" (EC 1.4.3.21, 1.4.3.4, 1.4.9.2, 1.4.99.4), encoded by Seq_270 or Seq_226.
- H2O + estrone 3-sulfate → H+ + sulphate + estrone in the cytoplasm. Estrone 3-sulfate sulfohydrolase (EC 3.1.6.1, 3.1.6.2), encoded by Seq_4407.
- NAD + propan-2-ol ⇌ H+ + NADH + acetone in the cytoplasm. propan-2-ol:D+ oxidoreductase (EC 1.1.1.-), encoded by Seq_3341. ECNumbers:1.1.1.-;1.1.1.M22
- H+ + NADPH + oxygen + acetone → H2O + NADP(+) + methyl acetate in the cytoplasm. "acetone,DPH:oxygen oxidoreductase (methyl acetate-forming)" (EC 1.14.13.226), no gene assigned.
- H+ + NADPH + oxygen + phenol → H2O + NADP(+) + catechol in the cytoplasm. "phenol,DPH:oxogen oxidoreductase (2-hydroxylating)" (EC 1.14.13.7), encoded by Seq_4261.
- oxygen + catechol → 2 H+ + cis,cis-muconate in the cytoplasm. "Catechol:oxygen 1,2-oxidoreductase(decyclizing)" (EC 1.13.11.1), encoded by Seq_246.
- H2O + oxygen + sarcosine → formaldehyde + hydrogen peroxide + L-glycine in the cytoplasm. sarcosine:oxygen oxidoreductase (demethylating) (EC 1.5.3.1), encoded by Seq_374 or Seq_3053 or Seq_2145.
- H2O + 1-aminocyclopropane-1-carboxylate → 2-oxobutanoate + ammonium in the cytoplasm. 1-aminocyclopropane-1-carboxylate aminohydrolase (isomerizing);1-aminocyclopropane-1-carboxylate endolyase (deaminating) (EC 3.5.99.7), encoded by Lachancea_cidri@Seq_4661 [Seq_3300].
- oxygen + enol-phenylpyruvate → CO2 + (2-hydroxyphenyl)acetate in the cytoplasm. "Phenylpyruvate:oxygen oxidoreductase (hydroxylating,decarboxylating)" (EC 1.13.11.27), encoded by Seq_1308.
- H2O + NAD + (2-hydroxyphenyl)acetate → H+ + NADH + oxygen + phenylacetic acid in the cytoplasm. "phenylacetate,[reduced DPH---hemoprotein reductase]:oxygen oxidoreductase (2-hydroxylating)" (EC 1.14.13.-), encoded by Seq_3137.
- H+ + NADPH + 4-coumaroyl-CoA → CoA + NADP(+) + (E)-4-coumaraldehyde in the cytoplasm. 4-Hydroxycinnamyl aldehyde:DP+ oxidoreductase (CoA-hydroxycinnamoylating) (EC 1.2.1.44), encoded by Seq_1298 or Seq_5458 or CIC11T00000001437.
- H+ + NADPH + feruloyl-CoA → CoA + NADP(+) + (E)-coniferyl aldehyde in the cytoplasm. Coniferyl aldehyde:DP+ oxidoreductase (CoA-feruloylating) (EC 1.2.1.44), encoded by Seq_1298 or Seq_5458 or CIC11T00000001437.
- 2 H+ + NADH + oxygen + salicylate → CO2 + H2O + NAD + catechol in the cytoplasm. "salicylate,DH:oxygen oxidoreductase (1-hydroxylating, decarboxylating)" (EC 1.14.13.1), encoded by Seq_3310 or Seq_1558.
- H2O + oxygen + D-aspartate → ammonium + hydrogen peroxide + oxaloacetate in the cytoplasm. D-Aspartate:oxygen oxidoreductase (deaminating) (EC 1.4.3.1, 1.4.3.15), encoded by Seq_1137 or Seq_2293.
- NAD + L-quinate → 3-dehydroquinate + H+ + NADH in the cytoplasm. L-quinate:D+ 3-oxidoreductase;Quinate:D+ 5-oxidoreductase (EC 1.1.1.24, 1.1.1.282), encoded by Seq_1235.
- H+ + NADPH + oxygen + cyclohexanone → H2O + NADP(+) + hexano-6-lactone in the cytoplasm. "Cyclohexanone,DPH:oxygen oxidoreductase (6-hydroxylating 1,2-lactonizing)" (EC 1.14.13.22), encoded by Seq_4632.
- UDP-D-glucose → H2O + UDP-4-dehydro-6-deoxy-alpha-D-glucose in the cytoplasm. "UDP-glucose 4,6-hydro-lyase (UDP-4-dehydro-6-deoxy-D-glucose-forming)" (EC 4.2.1.76), encoded by Seq_4440.
- H2O + 4-carboxylatomethylenebut-2-en-4-olide → H+ + maleylacetate in the cytoplasm. 4-Carboxymethylenebut-2-en-4-olide lactonohydrolase (EC 3.1.1.45), no gene assigned.
- H2O + trans-4-carboxymethylenebut-2-en-4-olide → H+ + maleylacetate in the cytoplasm. 4-carboxymethylenebut-2-en-4-olide lactonohydrolase (EC 3.1.1.45), no gene assigned.
- 4-guanidinobutanoic acid + H2O → gamma-aminobutyrate + urea in the cytoplasm. 4-Guanidinobutanoate amidinohydrolase (EC 3.5.3.7), encoded by Seq_3636 or Seq_4252 or Seq_5423.
- ATP [cytoplasm] + glutathione [extracellular] + H2O [cytoplasm] → ADP [cytoplasm] + glutathione [cytoplasm] + H+ [cytoplasm] + phosphate [cytoplasm]. MNXR100447, encoded by YKL209C [Seq_4610].
- oxygen + 3-dimethylallyl-4-hydroxyphenylpyruvate → CO2 + 3-Dimethylallyl-4-hydroxymandelic acid in the cytoplasm. R06758, encoded by Seq_2313 or Seq_2963. ECNumbers:1.13.11
- NAD + 3-hydroxypropanoate → H+ + NADH + 3-oxopropanoate in the cytoplasm. 3-hydroxypropanoate:D+ oxidoreductase (EC 1.1.1.59), encoded by Seq_1783.
- ATP [cytoplasm] + H2O [cytoplasm] + L-cysteine [extracellular] → ADP [cytoplasm] + H+ [cytoplasm] + L-cysteine [cytoplasm] + phosphate [cytoplasm]. MNXR97026 (EC 3.6.3.21), encoded by YKL209C [Seq_4610].
- H+ + NADH + phylloquinone ⇌ NAD + phylloquinol in the cytoplasm. DH:phylloquinone oxidoreductase (EC 1.6.5.2), encoded by Seq_2315.
- H2O + oxygen + methylamine → ammonium + formaldehyde + hydrogen peroxide in the cytoplasm. methylamine:oxygen oxidoreductase (deaminating) (copper-containing) (EC 1.4.3.21, 1.4.3.6), encoded by Seq_270 or Seq_226.
- H+ + NADPH + oxygen + 3-phenylphenol → H2O + NADP(+) + 3-methylcatechol in the cytoplasm. "3-Cresol,DPH:oxogen oxidoreductase (2-hydroxylating)" (EC 1.14.13.7), encoded by Seq_4261.
- FADH2 + acryloyl-CoA → FAD + H+ + propionyl-CoA in the cytoplasm. MNXR103101 (EC 1.3.8.7), encoded by Seq_572.
- FADH2 + 3-methylbut-2-enoyl-CoA ⇌ FAD + H+ + 3-methylbutanoyl-CoA in the cytoplasm. "3-methylbutanoyl-CoA:electron-transfer flavoprotein 2,3-oxidoreductase" (EC 1.3.8.4, 1.3.8.7, 1.3.99.10), encoded by Seq_572.
- 2-(carboxymethyl)-5-oxo-2,5-dihydro-2-furoate → H+ + 3-carboxy-cis,cis-muconate in the cytoplasm. "2-Carboxy-2,5-dihydro-5-oxofuran-2-acetate lyase (decyclizing)" (EC 5.5.1.2), no gene assigned.
- ammonium + D-fructofuranose 6-phosphate ⇌ H2O + D-glucosamine 6-phosphate in the cytoplasm. D-glucosamine-6-phosphate aminohydrolase (ketol isomerizing);D-glucosamine-6-phosphate ketol-isomerase(deaminating) (EC 3.5.99.6), encoded by Seq_1820.
- isopentenyl diphosphate ⇌ prenyl diphosphate(3-) in the cytoplasm. isopentenyl-diphosphate D-isomerase (EC 5.3.3.2), encoded by YPL028W [Seq_639]. NOTES: added after Gapfilling;
- (S)-dihydroorotate [cytoplasm] + ubiquinone-6 [mitochondrion] ⇌ orotate [cytoplasm] + ubiquinol-6 [mitochondrion]. (S)-dihydroorotate:quinone oxidoreductase (EC 1.3.5.2), encoded by Seq_1385. NOTES: added after Gapfilling;
- 5.7375 H+ [mitochondrion] + NADH [cytoplasm] + ubiquinone-6 [mitochondrion] → 4.7375 H+ [cytoplasm] + NAD [cytoplasm] + ubiquinol-6 [mitochondrion]. NADH:ubiquinone oxidoreductase(with proton pump) (EC 7.1.1.2), encoded by Seq_3674 and Seq_532 and Seq_4394 and Seq_4449 and Seq_2662 and Seq_2223 and Seq_4037 and Seq_2092 and Seq_5435 and Seq_3441 and Seq_3411 and Seq_5399 and Seq_2525 and YDR093W [Seq_2881] and Seq_4873 and YDR129C [Seq_2631] and Seq_843 and Seq_2096 and YKL192C [Seq_3635] and Seq_598 and Seq_4478 and Seq_3354. NOTES: added after Gapfilling;
- ADP [mitochondrion] + 3 H+ [cytoplasm] + phosphate [mitochondrion] → ATP [mitochondrion] + 2 H+ [mitochondrion] + H2O [mitochondrion]. ATP synthase (EC 3.6.3.14), encoded by (YBL099W [Seq_1669] and YBR039W [Seq_4724] and YDL004W [Seq_670] and YDR298C [Seq_1579] and YDR322C-A [Seq_2961] and YDR377W [Seq_4454] and YJR121W [Seq_4663] and YKL016C [Seq_5156] and YLR295C [Seq_2954] and YML081C-A [Seq_5031] and YPL078C [Seq_2584]) or (YBL099W [Seq_1669] and YBR039W [Seq_4724] and YDL004W [Seq_670] and YDR298C [Seq_1579] and YDR377W [Seq_4454] and YJR121W [Seq_4663] and YKL016C [Seq_5156] and YLR295C [Seq_2954] and YML081C-A [Seq_5031] and YPL078C [Seq_2584] and YPR020W [Seq_5265]) or (YBL099W [Seq_1669] and YBR039W [Seq_4724] and YDL004W [Seq_670] and YDR298C [Seq_1579] and YDR322C-A [Seq_2961] and YDR377W [Seq_4454] and YJR121W [Seq_4663] and YKL016C [Seq_5156] and YLR295C [Seq_2954] and YML081C-A [Seq_5031] and YPL078C [Seq_2584] and YJL180C [Seq_5050] and YLR393W [Seq_5380] and YNL315C [Seq_4695] and YOL077W-A [Seq_5223] and YCL005W-A [Seq_4885]). NOTES: added after Gapfilling;
- (2R,3S)-3-isopropylmalate + NAD → (2S)-2-isopropyl-3-oxosuccinate + H+ + NADH in the cytoplasm. 3-isopropylmalate dehydrogenase (EC 1.1.1.85), no gene assigned. NOTES: added after Gapfilling;
- (2S)-2-isopropyl-3-oxosuccinate [cytoplasm] ⇌ (2S)-2-isopropyl-3-oxosuccinate [mitochondrion]. 3-carboxy-4-methyl-2-oxopentanoate transport, no gene assigned.
- H2O + inulin → 2 D-fructose in the extracellular. MNXR115392 (EC 3.2.1.7), encoded by YIL162W [Seq_3213]. NOTES: added after Gapfilling;
- H+ + NADH + D-erythrulose ⇌ NAD + erythritol in the cytoplasm. MNXR121148, encoded by Seq_2923. NOTES: added after Gapfilling;
- H+ [cytoplasm] + erythritol [cytoplasm] ⇌ H+ [extracellular] + erythritol [extracellular]. TRANS-RXNAVI-26524.ce.brachyexp.ERYTHRITOL_ERYTHRITOL, no gene assigned. NOTES: added after Gapfilling;
- ATP + D-erythrulose → ADP + H+ + D-erythrulose 4-phosphate in the cytoplasm. ATP:D-erythrulose 4-phosphotransferase (EC 2.7.1.210), encoded by YFL053W [Seq_3725]. NOTES: added after Gapfilling;
- H+ + NADPH + oxygen + ethylamine → acetaldehyde + ammonium + H2O + NADP(+) in the cytoplasm. MNXR118188, no gene assigned. NOTES: added after Gapfilling; ECNumbers:1.14.13
- H+ [cytoplasm] + ethylamine [cytoplasm] ⇌ H+ [extracellular] + ethylamine [extracellular]. Ethylamine transport in via proton symport, no gene assigned. NOTES: added after Gapfilling;
- H+ [cytoplasm] + L-rhamnose [cytoplasm] ⇌ H+ [extracellular] + L-rhamnose [extracellular]. L-rhamnose transport via proton symport, no gene assigned. NOTES: added after Gapfilling;
- H+ [cytoplasm] + Mannitol [cytoplasm] ⇌ H+ [extracellular] + Mannitol [extracellular]. TRANS-RXNAVI-26524.ce.brachyexp.MANNITOL_MANNITOL, no gene assigned. NOTES: added after Gapfilling;
- ATP [cytoplasm] + N-Acetyl-D-glucosamine [extracellular] → ADP [cytoplasm] + H+ [cytoplasm] + N-acetyl-D-glucosamine 6-phosphate [cytoplasm]. ATP:N-acetyl-D-glucosamine 6-phosphotransferase (EC 2.7.1.59), no gene assigned. NOTES: added after Gapfilling;
- H2O + N-acetyl-D-glucosamine 6-phosphate → acetate + D-glucosamine 6-phosphate in the cytoplasm. N-Acetyl-D-glucosamine-6-phosphate amidohydrolase (EC 3.5.1.25), encoded by Seq_1436.
- Nitrite [extracellular] → Nitrite [cytoplasm]. nitrite transport via diffusion (extracellular to periplasm), no gene assigned. NOTES: added after Gapfilling;
- H2O + NAD + 5-oxopentanoate → 2 H+ + NADH + glutarate in the cytoplasm. glutarate-semialdehyde:NAD+ oxidoreductase (EC 1.2.1.20), encoded by YBR006W [Seq_3659] or YBR006W [Seq_4154] or Seq_123 or Seq_4258. NOTES: added after Gapfilling;
- H+ [cytoplasm] + propane-1,2-diol [cytoplasm] ⇌ H+ [extracellular] + propane-1,2-diol [extracellular]. Propane-1,2-diol transport via proton symport, no gene assigned. NOTES: added after Gapfilling;
- beta-cellobiose [cytoplasm] ⇌ beta-cellobiose [extracellular]. MNXR96760, no gene assigned. NOTES: added after Gapfilling;
- (R)-acetoin + CoA + NAD → acetaldehyde + acetyl-CoA + H+ + NADH in the cytoplasm. acetyl-CoA:acetoin O-acetyltransferase (EC 2.3.1.190), no gene assigned. NOTES: added after Gapfilling;
- H+ + NADPH + 2-dehydro-D-gluconate → NADP(+) + D-gluconate in the cytoplasm. D-gluconate:NADP+ 2-oxidoreductase (EC 1.1.1.215), no gene assigned. NOTES: added after Gapfilling;
- H+ [cytoplasm] + 2-dehydro-D-gluconate [cytoplasm] ⇌ H+ [extracellular] + 2-dehydro-D-gluconate [extracellular]. 2-ketogluconate transporter, no gene assigned. NOTES: added after Gapfilling;
- 2 hydrogen peroxide → 2 H2O + oxygen in the cytoplasm. catalase (EC 1.11.1.6), encoded by YDR256C [Seq_5520]. NOTES: added after Gapfilling;
- H2O [cytoplasm] + spermidine [cytoplasm] + ubiquinone-6 [mitochondrion] → 4-aminobutanal [cytoplasm] + trimethylenediamine [cytoplasm] + ubiquinol-6 [mitochondrion]. deoxyhypusine synthase, cytosolic/mitochondrial (EC 2.5.1.46), encoded by YHR068W [Seq_648].
- 4-aminobutanal [cytoplasm] ⇌ 4-aminobutanal [mitochondrion]. 4-aminobutanal transport, no gene assigned.
- 4-aminobutanal + H2O + NAD → gamma-aminobutyrate + 2 H+ + NADH in the cytoplasm. 4-aminobutanal:NAD+ 1-oxidoreductase; 4-aminobutyraldehyde:NAD+ oxidoreductase (EC 1.2.1.3), encoded by YMR110C [Seq_5250]. NOTES: added after new annotation (PR #142)
- H2O + oxygen + trimethylenediamine → 3-aminopropanal + ammonium + hydrogen peroxide in the cytoplasm. primary-amine oxidase (EC 1.4.3.21, 1.4.3.22), encoded by Seq_270 or Seq_226.
- spermidine [cytoplasm] → spermidine [extracellular]. spermidine excretion, encoded by YKL174C [Seq_3680]. PMID 15668236. Closed in the default model.
- H+ [cytoplasm] + spermidine [extracellular] ⇌ H+ [extracellular] + spermidine [cytoplasm]. spermidine transport, encoded by YLL028W [Seq_1077] or YDR508C [Seq_1249] or YBR132C [Seq_127] or YBR132C [Seq_1475] or YBR132C [Seq_1600] or YHL016C [Seq_1676] or YDR508C [Seq_1764] or YDR508C [Seq_21] or YBR132C [Seq_2532] or YOR273C [Seq_3882] or YDR508C [Seq_3911] or YDR508C [Seq_4278] or YDR508C [Seq_4658] or YBR132C [Seq_517] or YLL028W [Seq_932] or CIC11T00000001530. PMID 17218313, 9920864.
- H+ [vacuole] + spermidine [cytoplasm] ⇌ H+ [cytoplasm] + spermidine [vacuole]. spermidine transport, encoded by YLL028W [Seq_1077] or YOR273C [Seq_3882] or YLL028W [Seq_932]. PMID 11171066.
- ATP + pyridoxamine → ADP + H+ + pyridoxamine 5'-phosphate in the cytoplasm. pyridoxamine kinase, encoded by YEL029C [Seq_3717]. NOTES: added after Gapfilling;
- H2O + pyridoxamine 5'-phosphate → phosphate + pyridoxamine in the cytoplasm. pyridoxamine phosphatase, no gene assigned.
- H2O + trans-2,cis-9-octadecadienoyl-CoA → CoA + H+ + (9Z,12Z)-octadecadienoate in the cytoplasm. palmitoyl-CoA hydrolase (EC 3.1.2.-, 3.1.2.2), no gene assigned. NOTES: metabolites observed in metabolomics data (PR #156)
- ATP + CoA + (9Z,12Z)-octadecadienoate → AMP + diphosphate + trans-2,cis-9-octadecadienoyl-CoA in the cytoplasm. long-chain-fatty-acid---CoA ligase (EC 6.2.1.3), encoded by YER015W [Seq_2834] or YER015W [Seq_945]. NOTES: added after Gapfilling;